Tumor-Associated Neutrophils in Colorectal Cancer Development, Progression and Immunotherapy
Tumor-Associated Neutrophils in Colorectal Cancer Development, Progression and Immunotherapy. Wei Zheng, et al. Cancers (Basel). 2022 Oct;14(19):4755. PMC9563115, F1

Mechanisms of TANs that promote tumor progression: (1) TANs secrete cytokines, such as IL-17, IL-23 and TNF-α, to induce MSCs to convert into CAFs, and to promote tumor-cell proliferation; (2) TANs secrete NE to bind intracellular IRS-1, releasing its inhibitory effect on the PI3K/Akt pathway, and promoting tumor proliferation; (3) cell-derived exosomes induce the autophagy and N2 polarization of neutrophils via HMGB1/TLR4/NF-κB signaling to promote cancer-cell proliferation and migration; (4) TANs secrete NE and MMP-9 to degrade the ECM and accelerate the tumor invasion; (5) TAN-derived VEGF, HGF and MMP9 promote the angiogenesis of tumor cells; (6) tumor-derived IL-8 induces neutrophils to secret arginase-1, resulting in arginase depletion and the establishment of an immunosuppressive TME; (7) GM-CSF activates TANs to express high levels of the immunosuppressive molecule PD-L1 through the JAK2/STAT3 signaling pathway; (8) neutrophils can be recruited by tumor cells through chemokines, such as the CXCL/CXCR1/2 signal axis.

Candidate Homo sapiens genes, from OCR of the figure and alias matching: MSC, HGF, JAK2, IRS1, TLR4, STAT3
Candidate Mus musculus genes, from OCR of the figure and alias matching: Msc, Hgf, Jak2, Tlr4, Stat3
